Dimethylallyl diphosphate biosynthesis in Dehalococcoides mccartyi (strain ATCC BAA-2100 / JCM 16839 / KCTC 5957 / BAV1)

Class: Isoprenoid biosynthesis

Sub-pathway: dimethylallyl diphosphate from (2E)-4-hydroxy-3-methylbutenyl diphosphate
Step 1 of 1: 4-hydroxy-3-methylbut-2-enyl diphosphate reductase, gene ispH (DehaBAV1_1155), UniProt A5FPY7, EC 1.17.7.4
  isopentenyl diphosphate + 2 oxidized [2Fe-2S]-[ferredoxin] + H2O = (2E)-4-hydroxy-3-methylbut-2-enyl diphosphate + 2 reduced [2Fe-2S]-[ferredoxin] + 2 H(+) [RHEA:24488]
  dimethylallyl diphosphate + 2 oxidized [2Fe-2S]-[ferredoxin] + H2O = (2E)-4-hydroxy-3-methylbut-2-enyl diphosphate + 2 reduced [2Fe-2S]-[ferredoxin] + 2 H(+) [RHEA:24825]
  Cofactors: [4Fe-4S] cluster
  Evidence for the pathway: by sequence model
